Norethindrone Acetate
Rattus norvegicus, Comparative Toxicogenomics Database, MeSH D000077563

Norethindrone Acetate results in decreased activity of protein:
- Tfpi (PMID 15857755)

Norethindrone Acetate results in decreased expression of protein:
- Tfpi (PMID 15857755)

Interactions in context:
- Fulvestrant inhibits the reaction [Norethindrone Acetate results in decreased activity of TFPI protein] (PMID 15857755)
- Norethindrone Acetate promotes the reaction [Ethinyl Estradiol results in decreased activity of TFPI protein] (PMID 15857755)

Effects on cell and tissue processes:
- [[Selenium deficiency co-treated with T-2 Toxin] affects steroid metabolic process] which results in decreased abundance of Norethindrone Acetate, in Heart (PMID 38796086)
